Candidate Homo sapiens genes, from OCR of the figure and alias matching: KCNH1, ERVW-1, ERVK-20, ERVK-18, ERVK-32, ERVW-4

Caption: The HBV life cycle. Entry of the HBV virion into the cell is a poorly defined process that is presumably receptor-mediated and leads to uncoating and transport of the capsid to the nucleus, where evidence suggests disassembly occurs, releasing the open circular viral genome into the nucleus where the second strand is completed and the ends of each strand are ligated. This leads to the production of a covalently closed circular DNA (cccDNA) molecule, which is the transcriptional template of the virus. Pol II-driven transcription results in production of the 4 viral RNAs that are thought to be actively transported out of the nucleus via shared sequences at the 3′ end of the transcripts that apparently interact with cellular RNA export proteins. Once in the cytoplasm, the transcripts are translated into the corresponding proteins as shown. The precore protein contains a leader sequence that transports it into the endoplasmic reticulum (ER) where it is further processed and eventually secreted as HBeAg. The envelope proteins traverse the ER membrane as integral membrane proteins as shown. The core and polymerase proteins assemble around the pregenomic RNA (pRNA) to form HBV RNA-containing capsids within which the RNA is reverse transcribed to produce the first strand viral DNA that serves as the template for second strand DNA synthesis. While the RNA-containing capsid is maturing into a DNA-containing capsid it migrates bidirectionally within the cytoplasm. One pathway terminates at the ER membrane where it interacts with the envelope proteins which trigger an internal budding reaction resulting in the formation of virions that are transported out of the cell by the default secretory pathway. The second pathway transports the maturing capsid to the the nucleus to amplify the pool of cccDNA.
Paper: Viruses, Immunity, and Cancer: Lessons from Hepatitis B. Francis V. Chisari. Am J Pathol. 2000 Apr;156(4):1117-1132. PMC1876872, F3
Pathway figure: The HBV life cycle
